juglone
organism not stated, Comparative Toxicogenomics Database, MeSH C005134

Juglone results in decreased activity of protein:
- PIN1 (PMID 21545152)
